Disease: Chromobacterium violaceum infection
KEGG disease H01353
Category: Bacterial infectious disease

Chromobacterium violaceum is a gram-negative, facultative anaerobic, opportunistic pathogenic bacterium that infects both humans and animals. The major symptoms in most of the cases with fatal results seem to be sepsis, multiple liver abscesses, and diffuse pustular dermatitis. Some studies have reported instances of untreated C. violaceum causing brain abscess and diarrhea. Recent findings indicate that the type III secretion system (T3SS) encoded by Chromobacterium pathogenicity islands 1 and 1a (Cpi-1/-1a) is critical for C. violaceum pathogenesis.

## Pathogens
Chromobacterium violaceum ATCC 12472

## Classification
Genome-based classification of infectious diseases > Bacterial infections > Infections caused by beta proteobacteria

## Cross-references
MeSH: D016870

## References
Miki T et al. The Chromobacterium violaceum type III effector CopE, a guanine nucleotide exchange factor for Rac1 and Cdc42, is involved in bacterial invasion of epithelial cells and pathogenesis. Mol Microbiol 80:1186-203 (2011) doi:10.1111/j.1365-2958.2011.07637.x
Brazilian National Genome Project Consortium. The complete genome sequence of Chromobacterium violaceum reveals remarkable and exploitable bacterial adaptability. Proc Natl Acad Sci U S A 100:11660-5 (2003) doi:10.1073/pnas.1832124100
Kumar MR. Chromobacterium violaceum: A rare bacterium isolated from a wound over the scalp. Int J Appl Basic Med Res 2:70-2 (2012) doi:10.4103/2229-516X.96814
